TNIP2: pathway-derived functional interactions
Reactome functional interaction network. Organism: Homo sapiens.

- TNIP2 acts on [activation, same complex, shared input] NFKB1.
- TNIP2 acts on [activation] RELA.
- TNIP2 acts on [catalysis, shared input] RPS27A, UBA52, UBB, UBC.
- TNIP2 is acted on by [catalysis] CHUK, IKBKB, IKBKG.
- TNIP2 is acted on by [expression control] BATF.
- TNIP2 is functionally linked, without direction, to [same complex, shared input] ANGPT1, BTRC, CUL1, FBXW11, MAP3K8, SKP1, TEK, TNFAIP3.